Organism: Homo sapiens

Receptors in cell-cell communication lists:
- CNR1 (Cannabinoid receptor 1): listed by MetaLinksDB; metabolite binding; score 765

Ligand: Adrenoyl ethanolamide